Methylcrotonyl-CoA carboxylase complex
Type: complex
Organism: Homo sapiens
Identifier: SIGNOR-C722
Members: MCCC2, MCCC1

Targets:
- Methylcrotonyl-CoA carboxylase complex (complex) up-regulates the activity of ADP(3-) (small molecule) by chemical modification. PMID 17360195
- Methylcrotonyl-CoA carboxylase complex (complex) up-regulates the activity of trans-3-methylglutaconyl-CoA(5-) (small molecule) by chemical modification. PMID 17360195
- Methylcrotonyl-CoA carboxylase complex (complex) down-regulates the quantity of 3-methylbut-2-enoyl-CoA(4-) (small molecule) by chemical modification. PMID 17360195
- Methylcrotonyl-CoA carboxylase complex (complex) down-regulates the quantity of ATP(4-) (small molecule) by chemical modification. PMID 17360195